L-pipecolate biosynthesis (MetaCyc pathway)

4 reactions in ModelSEED biochemistry, ordered through shared intermediates.

1. NADP + L-Pipecolate <=> NADPH + 2 H+ + delta1-Piperideine-2-carboxylate
  L-Pipecolate:NADP+ 2-oxidoreductase, rxn01579; EC 1.5.1.1, 1.5.1.21; dG'0 2.8 +/- 0.3 kcal/mol (openTECR)
2. 2-Oxoglutarate + L-Lysine <=> L-Glutamate + 2-Oxo-6-aminocaproate
  unnamed reaction, rxn44879; dG'0 -2.1 +/- 0.6 kcal/mol (eQuilibrator)
3. 2-Oxo-6-aminocaproate => H2O + H+ + delta1-Piperideine-2-carboxylate
  R04175, rxn02916
4. L-Pipecolate + NAD-P-OR-NOP <=> 2 H+ + delta1-Piperideine-2-carboxylate + NADH-P-OR-NOP
  unnamed reaction, rxn44946

Classes: L-lysine Degradation; Proteinogenic Amino Acid Degradation; Amino Acid Degradation; Degradation/Utilization/Assimilation; Secondary Metabolite Biosynthesis

Contained in: L-lysine degradation II (L-pipecolate pathway)